# FLOT1
Organism: Homo sapiens

Complexes listed under this subunit:
1. J3QLD9, FLOT1 [PDB; PDB:9bq2]